Regulog: T-box(Asp) - Clostridiaceae
Species: Clostridiaceae
Database: RegPrecise 3
Biological process: Amino acid metabolism
Effector: Asp-tRNA
Regulator family: RF00230
Regulator type: RNA regulatory element
Genomes: Clostridium acetobutylicum ATCC 824 (1 genes); Clostridium sp. OhILAs (2 genes); Clostridium cellulolyticum H10 (2 genes); Clostridium botulinum A str. ATCC 3502 (1 genes)

Regulated gene orthologs, most conserved first:
- aspS3 (Aspartyl-tRNA synthetase (EC 6.1.1.12)): 2 of 4 genomes (CAC3564, CBO1019)
- hisS (Histidyl-tRNA synthetase (EC 6.1.1.21)): 2 of 4 genomes (Clos_1710, Ccel_1947)
- aspS (Aspartyl-tRNA synthetase (EC 6.1.1.12)): 2 of 4 genomes (Clos_1709, Ccel_1946)
